Organism: Shewanella putrefaciens (strain CN-32 / ATCC BAA-453)

Sub-pathway: adenosylcobalamin from cob(II)yrinate a,c-diamide
Step 7 of 7: Adenosylcobinamide-GDP ribazoletransferase, gene cobS (Sputcn32_2960), UniProt A4Y9P2, EC 2.7.8.26
  alpha-ribazole + adenosylcob(III)inamide-GDP = adenosylcob(III)alamin + GMP + H(+) [RHEA:16049]
  alpha-ribazole 5'-phosphate + adenosylcob(III)inamide-GDP = adenosylcob(III)alamin 5'-phosphate + GMP + H(+) [RHEA:23560]
  Cofactors: Mg(2+)
  Location: Cell inner membrane; Multi-pass membrane protein
  Evidence for the pathway: by sequence model

Pathway: adenosylcobalamin biosynthesis (cofactor biosynthesis) in Shewanella putrefaciens (strain CN-32 / ATCC BAA-453).
